superpathway of proto- and siroheme biosynthesis

Organism: Arabidopsis thaliana
Source: AraCyc 15.0

Steps:
[tetrapyrrole biosynthesis I (from glutamate)]
1. a tRNAglu + L-glutamate + ATP => an L-glutamyl-[tRNAGlu] + diphosphate + AMP (EC 6.1.1.17; GLURS-RXN)
   no enzyme is linked to this step in the database
2. an L-glutamyl-[tRNAGlu] + NADPH + H+ => (S)-4-amino-5-oxopentanoate + NADP+ + a tRNAglu (EC 1.2.1.70; GLUTRNAREDUCT-RXN)
   enzyme: glutamyl-tRNA reductase, encoded by HEMA2 (AT1G09940.1); evidence: experimental, PMID 8605295
   enzyme: glutamyl-tRNA reductase, encoded by HEMA1 (AT1G58290.1); evidence: author statement, experimental, PMID 8605295, 7908550, 10631248
   enzyme: glutamyl-tRNA reductase, encoded by AT2G31250.1; evidence: computational
3. (S)-4-amino-5-oxopentanoate => 5-aminolevulinate (EC 5.4.3.8; GSAAMINOTRANS-RXN)
   enzyme: glutamate-1-semialdehyde 2,1-aminomutase, encoded by GSA1 (AT5G63570.1); evidence: experimental, PMID 7908550
   enzyme: glutamate-1-semialdehyde aminotransferase, encoded by GSA1 (AT5G63570.1); evidence: experimental, PMID 7908550
   enzyme: glutamate-1-semialdehyde aminotransferase, encoded by AT3G48730.1; evidence: computational
4. 2 5-aminolevulinate => H+ + 2 H2O + porphobilinogen (EC 4.2.1.24; PORPHOBILSYNTH-RXN)
   enzyme: porphobilinogen synthase, encoded by HEMB1 (AT1G69740.1), AT1G44318.1; evidence: computational
5. H2O + 4 porphobilinogen => 4 ammonium + preuroporphyrinogen (EC 2.5.1.61; OHMETHYLBILANESYN-RXN)
   enzyme: hydroxymethylbilane synthase, encoded by HEMC (AT5G08280.1); cofactors: dipyrromethane; inhibited by Cd2+, Hg2+, Na+, hydroxylamine, Ag+, 2-bromoporphobilinogen (competitive); evidence: experimental, PMID 8192681
6. preuroporphyrinogen => uroporphyrinogen-III + H2O (EC 4.2.1.75; UROGENIIISYN-RXN)
   enzyme: uroporphyrinogen III synthase, encoded by AT2G26540.1; evidence: experimental, PMID 18042043
[heme biosynthesis I (aerobic)]
7. uroporphyrinogen-III + 4 H+ => 4 CO2 + coproporphyrinogen III (EC 4.1.1.37; UROGENDECARBOX-RXN)
   enzyme: uroporphyrinogen decarboxylase, encoded by AT2G40490.1, AT3G14930.1; evidence: computational
8. coproporphyrinogen III + oxygen + 2 H+ => protoporphyrinogen IX + 2 CO2 + 2 H2O (EC 1.3.3.3; RXN0-1461)
   enzyme: coproporphyrinogen III oxidase, encoded by HEMF1 (AT1G03475.1); evidence: experimental. Note: The reaction stoichiometry has been experimentally determined using aerobic coproporphyrinogen oxidase from the yeast Saccharomyces cerevisiae [PMID 9251002].  The enzyme commission presents the following reaction for EC 1.3.3.3: coproporphyrinogen-III + O2 = protoporphyrinogen-IX + 2 CO2 The reaction as listed by the enzyme commission differs from the experimentally verified equation.  The reaction stoichiometry has been experimentally determined using aerobic coproporphyrinogen oxidase from the yeast Saccharomyces cerevisiae [PMID 9251002].  The enzyme commission presents the following reaction for EC 1.3.3.3: coproporphyrinogen-III + O2 = protoporphyrinogen-IX + 2 CO2 The reaction as listed by the enzyme commission differs from the experimentally verified equation.
   enzyme: coproporphyrinogen oxidase, encoded by AT4G03205.2; evidence: computational
9. protoporphyrinogen IX + 3 oxygen => protoporphyrin IX + 3 hydrogen peroxide (EC 1.3.3.4; PROTOPORGENOXI-RXN)
   enzyme: protoporphyrinogen oxidase, encoded by AT1G56000.1, AT5G14220.4, AT3G04650.1; evidence: computational
   enzyme: protoporphyrinogen oxidase, encoded by PPOX (AT4G01690.1); inhibited by acifluorfen; evidence: experimental, PMID 8982084. Note: The ICS of the diphenylester-type herbicide, acifluorfen, for the activity of PPOX was estimated at 800 nM [PMID 8982084].
10. protoporphyrin IX + Fe2+ => ferroheme b + 2 H+ (EC 4.99.1.1; PROTOHEMEFERROCHELAT-RXN)
   enzyme: ferrochelatase, encoded by AT2G30390.2; evidence: computational, experimental, PMID 9753778, 12374307, 17416636, 11602264
   enzyme: ferrochelatase, encoded by AT5G26030.1; evidence: computational, experimental, PMID 12374307, 17416636, 9753778, 11602264, 8175771
11. heme b + (2E,6E)-farnesyl diphosphate + H2O => heme o + diphosphate (EC 2.5.1; HEMEOSYN-RXN)
   enzyme: heme o biosynthesis, encoded by AT2G44520.1; evidence: computational
[siroheme biosynthesis]
12. S-adenosyl-L-methionine + uroporphyrinogen-III => H+ + S-adenosyl-L-homocysteine + precorrin-1 (EC 2.1.1.107; UROPORIIIMETHYLTRANSA-RXN)
   enzyme: uroporphyrin-III C-methyltransferase, encoded by AT5G40850.1; evidence: computational, experimental, PMID 9006913
13. S-adenosyl-L-methionine + precorrin-1 => S-adenosyl-L-homocysteine + precorrin-2 (EC 2.1.1.107; RXN-8675)
   enzyme: uroporphyrin-III C-methyltransferase, encoded by AT5G40850.1; evidence: computational, experimental, PMID 9006913
14. precorrin-2 + NAD+ => 2 H+ + sirohydrochlorin + NADH (EC 1.3.1.76; DIMETHUROPORDEHYDROG-RXN)
   no enzyme is linked to this step in the database
15. sirohydrochlorin + Fe2+ => 2 H+ + siroheme (EC 4.99.1.4; SIROHEME-FERROCHELAT-RXN)
   enzyme: sirohydrochlorin ferrochelatase, encoded by AtSirB (AT1G50170.1); located in chloroplast; evidence: experimental, PMID 15545265

Genes (22): HEMA2, HEMA1, HEMA3, GSA1, GSA2, HEMB1, hemb2, HEMC, HEMD, HEME2, HEME1, LIN2, hemf2, AT1G56000, HEMG2, AT3G04650, PPOX, FC2, FC1, COX10, UPM1, SIRB

Identifier: PWYQT-62
Pathway class: Heme Biosynthesis
Sub-pathways: siroheme biosynthesis; tetrapyrrole biosynthesis I (from glutamate)
Evidence: experimental
References: PMID 9006913, 17416636, 8982084, 8953249, 15545265

Summary:
General background: Heme (protoheme, heme b) is an iron-containing prosthetic group found in many essential proteins including cytochromes and heme-containing globins. It is a porphyrin member of the cyclic tetrapyrroles and biosynthesized as protoheme. Siroheme is an iron-containing isobacteriochlorin, and constitutes a modified tetrapyrrole similar in structure to both heme and chlorophyll. 

About the pathway: Siroheme biosynthesis starts by the same route as other tetrapyrroles, i.e. L-glutamate and branches out on the intermediate uroporphyrinogen-III. Methylation of uroporphyrinogen-III directs it toward siroheme biosynthesis, a heme-like prosthetic group that is found in only two but indispensable plant enzymes, sulfite and nitrite reductases [PMID 9006913]. On the other side decarboxylation of uroporphyrinogen-III results in heme biosynthesis I (aerobic) [PMID 17416636].

A second branch point at protoporphyrin IX leads to heme biosynthesis. Two enzymes at that branchpoint, i.e. ferrochelatase [PMID 17416636] and Mg-chelatase decide whether protoporphyrin IX is channeled towards Mg-containing chlorophyllides or Fe-containing hemes.

Two more enzymes involved in the heme biosynthesis have been characterized in Arabidopsis thaliana so far. Coproporphyrinogen III oxidase, which forms protoporphyrinogen IX by oxidative decarboxylation and protoporphyrinogen oxidase generating protoporphyrin IX the aforementioned branchpoint compound of the pathway [PMID 8982084].

For siroheme synthesis, methylation occurs at positions 2 and 7, forming dihydrosirohydrochlorin (also known as precorrin-2) [PMID 8953249] [PMID 9006913].

The second step of the three step pathway to siroheme, the oxidation of precorrin-2 to sirohydrochlorin is catalyzed by precorrin-2 dehydrogenase, an enzyme that has not yet been characterized in plants. The final step, the chalation of ferrous iron to sirohydrochlorin forming siroheme is catalyzed by sirohydrochlorin ferrochelatase possessing an integral Fe-S center which has been discussed as indication to the close association with the metabolism of sulfur and iron [PMID 15545265].
